EC 1.14.19.1: stearoyl-CoA 9-desaturase

Other names: acyl-CoA desaturase; Delta(9)-desaturase; fatty acid desaturase; stearoyl-CoA desaturase
Class: Oxidoreductases (EC 1.-.-.-) > Acting on paired donors, with incorporation or reduction of molecular oxygen. The oxygen incorporated need not be derived from O2 (EC 1.14.-.-) > With oxidation of a pair of donors resulting in the reduction of molecular oxygen to two molecules of water (EC 1.14.19.-)
Reaction catalysed:
- octadecanoyl-CoA + 2 Fe(II)-[cytochrome b5] + O2 + 2 H(+) = (9Z)-octadecenoyl-CoA + 2 Fe(III)-[cytochrome b5] + 2 H2O
Rhea reactions: octadecanoyl-CoA + 2 Fe(II)-[cytochrome b5] + O2 + 2 H(+) = (9Z)-octadecenoyl-CoA + 2 Fe(III)-[cytochrome b5] + 2 H2O (RHEA:19721)
Comments:
- The liver enzyme is an enzyme system involving cytochrome b5 and EC 1.6.2.2.
- The ferricytochrome b5 produced is reduced by NADH and EC 1.6.2.2.
- Formerly EC 1.14.99.5.
Cofactors recorded on its proteins: Fe(2+) (19)
Pathways recorded on its proteins:
- Lipid metabolism; monounsaturated fatty acid biosynthesis (2)
- Lipid metabolism; fatty acid metabolism (2)

Swiss-Prot proteins (21 in 15 organisms):
- Acheta domesticus (House cricket): Q9BH41
- Ajellomyces capsulatus (Darling's disease fungus) (Histoplasma capsulatum): OLE1 (Q12618)
- Bos taurus (Bovine): SCD5 (Q2KIA4), SCD (Q9TT94)
- Caenorhabditis elegans: fat-6 (G5EGN2), fat-7 (G5EGH6)
- Capra hircus (Goat): SCD (Q95MI7)
- Cyprinus carpio (Common carp): Q92038
- Homo sapiens (Human): SCD5 (Q86SK9), SCD (O00767)
- Mesocricetus auratus (Golden hamster): SCD (Q64420)
- Mus musculus (Mouse): Scd1 (P13516), Scd2 (P13011), Scd4 (Q6T707)
- Ovis aries (Sheep): SCD (O62849)
- Rattus norvegicus (Rat): Scd1 (P07308), Scd2 (Q6P7B9)
- Saccharomyces cerevisiae (strain ATCC 204508 / S288c) (Baker's yeast): OLE1 (P21147)
- Schizosaccharomyces pombe (strain 972 / ATCC 24843) (Fission yeast): SPCC1281.06c (O94523)
- Sus scrofa (Pig): SCD (O02858)
- Tachysurus fulvidraco (Yellow catfish) (Pimelodus fulvidraco): SCD1 (A0A0C5Q309)
